A biochemical reaction

Equation
UDP-alpha-D-galactose + alpha-D-GalNAc-(1->3)-alpha-D-GalNAc-diphospho-ditrans,octacis-undecaprenol <=> UDP + beta-D-Gal-(1->3)-alpha-D-GalNAc-(1->3)-alpha-D-GalNAc-diphospho-ditrans,octacis-undecaprenol

Compounds
  UDP (C00015, C9H14N2O12P2)
  UDP-alpha-D-galactose (C00052, C15H24N2O17P2)
  alpha-D-GalNAc-(1->3)-alpha-D-GalNAc-diphospho-ditrans,octacis-undecaprenol (C20621, C71H118N2O17P2)
  beta-D-Gal-(1->3)-alpha-D-GalNAc-(1->3)-alpha-D-GalNAc-diphospho-ditrans,octacis-undecaprenol (C20622, C77H128N2O22P2)

Substrate-product pairs
  UDP / UDP-alpha-D-galactose (RC00005)
  alpha-D-GalNAc-(1->3)-alpha-D-GalNAc-diphospho-ditrans,octacis-undecaprenol / beta-D-Gal-(1->3)-alpha-D-GalNAc-(1->3)-alpha-D-GalNAc-diphospho-ditrans,octacis-undecaprenol (RC00049)

The reaction described above: UDP-alpha-D-galactose:alpha-D-GalNAc-(1->3)-alpha-D-GalNAc-diphospho-ditrans,octacis-undecaprenol beta-1,3-galactosyltransferase
KEGG reaction R10436

Enzymes
  N-acetylgalactosaminide beta-1,3-galactosyltransferase (EC 2.4.1.122)

Cross-references
  RHEA: 36766
